Smallbone2013 - Yeast metabolic model with modular rate law (BioModels BIOMD0000000472): Glycerolipid metabolism
Organism: Saccharomyces cerevisiae S288C
2 reactions.
The model assigns no subsystems; reactions are grouped by the KEGG pathway of their KEGG reaction, so a group may be only a fragment of its pathway.

1. glycerol-3-phosphate/dihydroxyacetone phosphate acyltransferase
   acyl-CoA + glycerol 3-phosphate <-> 1-acyl-sn-glycerol 3-phosphate + CoA  (cell)

2. 1-acyl-sn-gylcerol-3-phosphate acyltransferase
   1-acyl-sn-glycerol 3-phosphate + acyl-CoA <-> CoA + phosphatidate  (cell)